MNXR203098: reaction in the MetaNetX namespace

Reaction: UDP (MNXM1102128) + O-[(5Z),(8Z),(11Z),(14Z)-eicosatetraenoyl]-beta-D-glucuronate (MNXM1411639) = UDP-alpha-D-glucuronate (MNXM1104890) + (5Z,8Z,11Z,14Z)-eicosatetraenoate (MNXM1107770)
Mass and charge balanced.
Compounds:
- UDP (MNXM1102128; chebi:58223), C9H11N2O12P2, charge -3, SMILES O=C1C=CN([C@@H]2O[C@H](COP(=O)([O-])OP(=O)([O-])[O-])[C@@H](O)[C@H]2O)C(=O)N1
- O-[(5Z),(8Z),(11Z),(14Z)-eicosatetraenoyl]-beta-D-glucuronate (MNXM1411639; chebi:231327), C26H39O8, charge -1, SMILES CCCCC/C=C\C/C=C\C/C=C\C/C=C\CCCC(=O)O[C@@H]1O[C@H](C(=O)[O-])[C@@H](O)[C@H](O)[C@H]1O
- UDP-alpha-D-glucuronate (MNXM1104890; chebi:58052), C15H19N2O18P2, charge -3, SMILES O=C1C=CN([C@@H]2O[C@H](COP(=O)([O-])OP(=O)([O-])O[C@H]3O[C@H](C(=O)[O-])[C@@H](O)[C@H](O)[C@H]3O)[C@@H](O)[C@H]2O)C(=O)N1
- (5Z,8Z,11Z,14Z)-eicosatetraenoate (MNXM1107770; chebi:32395), C20H31O2, charge -1, SMILES CCCCC/C=C\C/C=C\C/C=C\C/C=C\CCCC(=O)[O-]

The same reaction in each source database:
- Rhea 79915: (5Z,8Z,11Z,14Z)-eicosatetraenoate + UDP-alpha-D-glucuronate = O-[(5Z),(8Z),(11Z),(14Z)-eicosatetraenoyl]-beta-D-glucuronate + UDP
